TBX22 (Homo sapiens): relations recorded in Comparative Toxicogenomics Database
Pathway Commons computed the links between genes from records about chemicals. Many just mean that two genes share a chemical or a treatment in the cited papers.

TBX22 is affected by (-)-demecolcine [PMID 23649840]; 4,4'-sulfonyldiphenol [PMID 31601247]; CGP 52608 [PMID 28238834]; Vincristine [PMID 23649840]; aflatoxin B1 [PMID 27153756]; benzo[a]pyrene [PMID 27901495]; bis(2-ethylhexyl) phthalate [PMID 31163220].
TBX22 is in a complex with RORA.